The AChE–ACh active complex transduction pathway of the NO efflux from human erythrocytes supported by in vitro studies, as explained in the text [,,,,]
Human Erythrocyte Acetylcholinesterase in Health and Disease. Carlota Saldanha. Molecules. 2017 Sep;22(9):1499. PMC6151671, F2

Schematic representation of the AChE–ACh active complex transduction pathway of the NO efflux from human erythrocytes supported by in vitro studies, as explained in the text [,,,,].

Text mining of the figure suggests these Homo sapiens genes: PRKCB, PRKCA, PDE3B, PRKD3, PRKCE, PRKCQ, PDE3A, PRKCI, PRKCZ, PRKCD, PTK2B, ACHE, PRKCH, PRKCG, FGFR3
